# The LydA Holin (LydA Holin) Family (TC 1.E.4)

Transporter Classification Database family. Class 1: Channels/Pores; subclass 1.E: Holins. Superfamily: Holin Holin III Superfamily.

See 1.E for a generalized description of Holins. Amber and deletion mutants have been used to assign functions in cell lysis to three late genes of bacteriophage P1. Two of these genes, lydA and lydB of the dar operon, are 330 and 444 bp in length, respectively, with the stop codon of lydA overlapping the start codon of lydB (Schmidt et al. 1996). The third, gene 17, is 558 bp in length and is located in an otherwise uncharacterized operon. A search with the predicted amino acid sequence of LydA for secondary motifs revealed a holin protein-like structure. Comparison of the deduced amino acid sequence of gene 17 with database sequences revealed homologies with the proteins of the T4 lysozyme family. To study the effect of gp17, LydA, and LydB in vivo, their genes were cloned in a single operon under the control of the inducible T7 promoter, resulting in plasmid pAW1440 (Schmidt et al. 1996). A second plasmid, pAW1442, is identical to pAW1440 but has lydB deleted. Induction of the T7 promoter resulted in a rapid lysis of cells harboring pAW1442. In contrast, cells harboring pAW1440 revealed only a small decrease in optical density at 600 nm compared with cells harboring vector alone. The rapid lysis phenotype in the absence of active LydB suggests that this novel protein might be an antagonist of the holin LydA The lysis genes of Burkholderia phage ST79 encode a holin (TC# 1.E.4.1.4), peptidase M15A or endolysin, lysB and lysC. Each gene and combinations were cloned into Escherichia coli and the lytic effects were measured. Co-expression of holin and peptidase M15A showed the highest lysis activity. Expression of holin, lysB/C or holin, peptidase M15A, lysB and lysC lysed the E. coli membrane whereas peptidase M15A alone did not. The predicted transmembrane structures of holin and lysB/C indicated they could insert into the bacterial membrane to form pores, affecting cell permeability and causing lysis (Khakhum et al. 2016).